phenoxodiol
organism not stated, Comparative Toxicogenomics Database, MeSH C471183

Effects on cell and tissue processes:
- phenoxodiol results in increased apoptotic process (PMID 20518072)
